EC 2.4.1.265: dolichyl-P-Glc:Glc1Man9GlcNAc2-PP-dolichol alpha-1,3-glucosyltransferase

Other names: Dol-P-Glc:Glc1Man9GlcNAc2-PP-Dol alpha-1->3-glucosyltransferase
Class: Transferases (EC 2.-.-.-) > Glycosyltransferases (EC 2.4.-.-) > Hexosyltransferases (EC 2.4.1.-)
Reaction catalysed:
- an alpha-D-Glc-(1->3)-alpha-D-Man-(1->2)-alpha-D-Man-(1->2)-alpha-D-Man-(1->3)-[alpha-D-Man-(1->2)-alpha-D-Man-(1->3)-[alpha-D-Man-(1->2)-alpha-D-Man-(1->6)]-alpha-D-Man-(1->6)]-beta-D-Man-(1->4)-beta-D-GlcNAc-(1->4)-alpha-D-GlcNAc-diphospho-di-trans,poly-cis-dolichol + a di-trans,poly-cis-dolichyl beta-D-glucosyl phosphate = an alpha-D-Glc-(1->3)-alpha-D-Glc-(1->3)-alpha-D-Man-(1->2)-alpha-D-Man-(1->2)-alpha-D-Man-(1->3)-[alpha-D-Man-(1->2)-alpha-D-Man-(1->3)-[alpha-D-Man-(1->2)-alpha-D-Man-(1->6)]-alpha-D-Man-(1->6)]-beta-D-Man-(1->4)-beta-D-GlcNAc-(1->4)-alpha-D-GlcNAc-diphospho-di-trans,poly-cis-dolichol + a di-trans,poly-cis-dolichyl phosphate + H(+)
Rhea reactions: an alpha-D-Glc-(1->3)-alpha-D-Man-(1->2)-alpha-D-Man-(1->2)-alpha-D-Man-(1->3)-[alpha-D-Man-(1->2)-alpha-D-Man-(1->3)-[alpha-D-Man-(1->2)-alpha-D-Man-(1->6)]-alpha-D-Man-(1->6)]-beta-D-Man-(1->4)-beta-D-GlcNAc-(1->4)-alpha-D-GlcNAc-diphospho-di-trans,poly-cis-dolichol + a di-trans,poly-cis-dolichyl beta-D-glucosyl phosphate = an alpha-D-Glc-(1->3)-alpha-D-Glc-(1->3)-alpha-D-Man-(1->2)-alpha-D-Man-(1->2)-alpha-D-Man-(1->3)-[alpha-D-Man-(1->2)-alpha-D-Man-(1->3)-[alpha-D-Man-(1->2)-alpha-D-Man-(1->6)]-alpha-D-Man-(1->6)]-beta-D-Man-(1->4)-beta-D-GlcNAc-(1->4)-alpha-D-GlcNAc-diphospho-di-trans,poly-cis-dolichol + a di-trans,poly-cis-dolichyl phosphate + H(+) (RHEA:31307)
Comments:
- The successive addition of three glucose residues by EC 2.4.1.267, 2.4.1.265 and EC 2.4.1.256 represents the final stage of the lipid-linked oligosaccharide assembly.
Pathways recorded on its proteins:
- Protein modification; protein glycosylation (20)

Swiss-Prot proteins (20 in 20 organisms):
- Arabidopsis thaliana (Mouse-ear cress): At2g44660 (O80505)
- Aspergillus nidulans (strain FGSC A4 / ATCC 38163 / CBS 112.46 / NRRL 194 / M139) (Emericella nidulans): alg8 (Q5AWM9)
- Aspergillus oryzae (strain ATCC 42149 / RIB 40) (Yellow koji mold): alg8 (Q2UB20)
- Bos taurus (Bovine): ALG8 (Q0P5D9)
- Caenorhabditis elegans: algn-8 (P52887)
- Candida albicans (strain SC5314 / ATCC MYA-2876) (Yeast): ALG8 (Q5AJD2)
- Candida glabrata (strain ATCC 2001 / BCRC 20586 / JCM 3761 / NBRC 0622 / NRRL Y-65 / CBS 138) (Yeast) (Nakaseomyces glabratus): ALG8 (Q6FKM3)
- Chaetomium globosum (strain ATCC 6205 / CBS 148.51 / DSM 1962 / NBRC 6347 / NRRL 1970) (Soil fungus): ALG8 (Q2HA14)
- Coccidioides immitis (strain RS) (Valley fever fungus): ALG8 (Q1DJR8)
- Debaryomyces hansenii (strain ATCC 36239 / CBS 767 / BCRC 21394 / JCM 1990 / NBRC 0083 / IGC 2968) (Yeast) (Torulaspora hansenii): ALG8 (Q6BRE5)
- Dictyostelium discoideum (Social amoeba): alg8 (Q554E2)
- Drosophila melanogaster (Fruit fly): xit (Q9W3V8)
- Eremothecium gossypii (strain ATCC 10895 / CBS 109.51 / FGSC 9923 / NRRL Y-1056) (Yeast) (Ashbya gossypii): ALG8 (Q759R3)
- Gibberella zeae (strain ATCC MYA-4620 / CBS 123657 / FGSC 9075 / NRRL 31084 / PH-1) (Wheat head blight fungus) (Fusarium graminearum): ALG8 (Q4IJT0)
- Homo sapiens (Human): ALG8 (Q9BVK2)
- Kluyveromyces lactis (strain ATCC 8585 / CBS 2359 / DSM 70799 / NBRC 1267 / NRRL Y-1140 / WM37) (Yeast) (Candida sphaerica): ALG8 (Q6CJR2)
- Mus musculus (Mouse): Alg8 (Q6P8H8)
- Neurospora crassa (strain ATCC 24698 / 74-OR23-1A / CBS 708.71 / DSM 1257 / FGSC 987): alg-8 (Q7RXP5)
- Saccharomyces cerevisiae (strain ATCC 204508 / S288c) (Baker's yeast): ALG8 (P40351)
- Schizosaccharomyces pombe (strain 972 / ATCC 24843) (Fission yeast): alg8 (Q10479)
